Butyrate (cpd00211) in ModelSEED biochemistry

formula C4H7O2, charge -1, mass 87.0; SMILES CCCC(=O)[O-]; InChIKey FERIUCNNQQJTOY-UHFFFAOYSA-M

Synonyms: 1-butanoate; 1-butyrate; 1-propanecarboxylate; 1-propanecarboxylic acid; Butanoate; Butanoic acid; Butyrate (n-C4:0); Butyric acid

KEGG C00246; MetaCyc BUTYRIC_ACID; ChEBI 17968; BiGG but

Formed in:
- Acetate + Butyryl-CoA <=> Acetyl-CoA + Butyrate (rxn00875, EC 2.8.3.8)
- Butyryl-CoA + Acetoacetate <=> Butyrate + Acetoacetyl-CoA (rxn00994, EC 2.8.3.9)
- NADH + H+ + 2-Butenoate => NAD + Butyrate (rxn01237, EC 1.3.1.31)
- H2O + 5'-Butyrylphosphoinosine => 2 H+ + IMP + Butyrate (rxn01238, EC 3.6.1.20)
- H2O + Nonane-4,6-dione => H+ + Butyrate + 2-Pentanone (rxn02683, EC 3.7.1.7)
- H2O + Phorbol-12,13-dibutyrate => H+ + Butyrate + Phorbol 13-butanoate (rxn02879, EC 3.1.1.51)
- H+ [outside] + Butyrate [outside] <=> H+ [inside] + Butyrate [inside] (rxn05683)
- H2O + NAD + Butanal => NADH + 2 H+ + Butyrate (rxn08111, EC 1.2.1.5)
- Butyrate [inside] <=> Butyrate [outside] (rxn08184)
- Butyryl-CoA + 4-Hydroxybutanoate <=> Butyrate + 4-Hydroxybutyryl-CoA (rxn13713)
- H2O + N-Butyryl-L-homoserine lactone <=> H+ + Butyrate + homoserine lactone (rxn13813, EC 3.5.1.97)
- H2O + Tributyrin => H+ + Butyrate + 1,2-dibutyrin (rxn20048, EC 3.1.1.3)
- H2O + (2Z,4Z)-2-hydroxy-6-oxonona-2,4-dienoic acid => H+ + Butyrate + 2-keto-4-pentenoate (rxn23428, EC 3.7.1.-)
- H2O + NADP + Butanal => NADPH + 2 H+ + Butyrate (rxn36389, EC 1.2.1.5)
- H2O + NADP + (Z)-2-buten-1-ol => NADPH + 2 H+ + Butyrate (rxn36390, EC 1.2.1.5)
- H2O + NAD + (Z)-2-buten-1-ol => NADH + 2 H+ + Butyrate (rxn36391, EC 1.2.1.5)
- H2O + NADP + isobutanal => NADPH + 2 H+ + Butyrate (rxn36392, EC 1.2.1.5)
- H2O + NAD + isobutanal => NADH + 2 H+ + Butyrate (rxn36393, EC 1.2.1.5)
- H2O + NADP + (Z)-but-2-enal => NADPH + Butyrate (rxn36394, EC 1.2.1.5)
- H2O + NAD + (Z)-but-2-enal => NADH + Butyrate (rxn36395, EC 1.2.1.5)
- H2O + N-Butyryl-L-homoserine lactone <=> Butyrate + L-Homoserine lactone (rxn43672)
- H2O + (2Z,4Z)-2-hydroxy-6-oxonona-2,4-dienoic acid => H+ + Butyrate + (2Z)-2-hydroxypenta-2,4-dienoate (rxn45696)
- NADH + O2 + Butanal => H2O + NAD + Butyrate (rxn47214)
- H2O + Butyryl-CoA => CoA + H+ + Butyrate (rxn51114)
- H2O + Tributyrin <=> H+ + Butyrate + dibutanoylglycerol (rxn51183)
- H2O + 1-hexadecanoyl-2-butanoyl-sn-glycero-3-phosphocholine => H+ + Butyrate + 1-Palmitoylglycerophosphocholine (rxn51341)
- H2O + 1-O-hexadecyl-2-butanoyl-sn-glycero-3-phosphocholine => H+ + Butyrate + 1-O-hexadecyl-sn-glycero-3-phosphocholine (rxn51424)
- H2O + 1-butyrylglycerol => H+ + Glycerol + Butyrate (rxn51899)
- H2O + a butanoate ester <=> Alcohol + H+ + Butyrate (rxn52451)
- H2O + Butanal + 2 Oxidized-ferredoxins <=> 3 H+ + Butyrate + 2 Reduced-ferredoxins (rxn58255)
- H2O + p-nitrophenyl butyrate => H+ + Butyrate + PNP (rxn60239)
Consumed in:
- ATP + CoA + Butyrate <=> PPi + AMP + Butyryl-CoA (rxn00873, EC 6.2.1.2, 6.2.1.3)
- ATP + Butyrate <=> ADP + Butanoylphosphate (rxn01236, EC 2.7.2.7)
- Acetyl-CoA + H+ + Butyrate <=> Acetate + M_Butyrate_Coa (rxn11378)
- Acetyl-CoA + H+ + Butyrate <=> Acetate + Butyrate-Coa (rxn13427)
- ATP + NADPH + H+ + Butyrate <=> NADP + PPi + AMP + Butanal (rxn56626)